Protein ubiquitination in Mus musculus (Mouse) (part 5 of 12)

Class: Protein modification

Member: E3 ubiquitin-protein ligase HECTD3, gene Hectd3, UniProt Q3U487, EC 2.3.2.26
  S-ubiquitinyl-[E2 ubiquitin-conjugating enzyme]-L-cysteine + [acceptor protein]-L-lysine = [E2 ubiquitin-conjugating enzyme]-L-cysteine + N(6)-ubiquitinyl-[acceptor protein]-L-lysine.
  Location: Cytoplasm, perinuclear region
  Evidence for the pathway: by similarity
Member: E3 ubiquitin-protein ligase HECW1, gene Hecw1, UniProt Q8K4P8, EC 2.3.2.26
  S-ubiquitinyl-[E2 ubiquitin-conjugating enzyme]-L-cysteine + [acceptor protein]-L-lysine = [E2 ubiquitin-conjugating enzyme]-L-cysteine + N(6)-ubiquitinyl-[acceptor protein]-L-lysine.
  Location: Cytoplasm
Member: E3 ubiquitin-protein ligase HECW2, gene Hecw2, UniProt Q6I6G8, EC 2.3.2.26
  S-ubiquitinyl-[E2 ubiquitin-conjugating enzyme]-L-cysteine + [acceptor protein]-L-lysine = [E2 ubiquitin-conjugating enzyme]-L-cysteine + N(6)-ubiquitinyl-[acceptor protein]-L-lysine.
  Location: Cytoplasm. Cytoplasm, cytoskeleton, spindle
  Function: E3 ubiquitin-protein ligase that mediates ubiquitination of TP73. Acts to stabilize TP73 and enhance activation of transcription by TP73. Involved in the regulation of mitotic metaphase/anaphase transition.
Member: E3 ubiquitin-protein ligase HERC2, gene Herc2, UniProt Q4U2R1, EC 2.3.2.26
  S-ubiquitinyl-[E2 ubiquitin-conjugating enzyme]-L-cysteine + [acceptor protein]-L-lysine = [E2 ubiquitin-conjugating enzyme]-L-cysteine + N(6)-ubiquitinyl-[acceptor protein]-L-lysine.
  Location: Cytoplasm, cytosol. Cytoplasm, cytoskeleton, microtubule organizing center, centrosome, centriole. Nucleus
  Evidence for the pathway: by similarity
Member: Probable E3 ubiquitin-protein ligase HERC4, gene Herc4, UniProt Q6PAV2, EC 2.3.2.26
  S-ubiquitinyl-[E2 ubiquitin-conjugating enzyme]-L-cysteine + [acceptor protein]-L-lysine = [E2 ubiquitin-conjugating enzyme]-L-cysteine + N(6)-ubiquitinyl-[acceptor protein]-L-lysine.
  Location: Cytoplasm, cytosol
  Function: Probable E3 ubiquitin-protein ligase involved in either protein trafficking or in the distribution of cellular structures. Required for spermatozoon maturation and fertility, and for the removal of the cytoplasmic droplet of the spermatozoon. E3 ubiquitin-protein ligases accept ubiquitin from an E2 ubiquitin-conjugating enzyme in the form of a thioester and then directly transfer it to targeted substrates.
Member: DNA-dependent ATPase/E3 ubiquitin-protein ligase HLTF, gene Hltf, UniProt Q6PCN7, EC 2.3.2.27, 3.6.4.-
  S-ubiquitinyl-[E2 ubiquitin-conjugating enzyme]-L-cysteine + [acceptor protein]-L-lysine = [E2 ubiquitin-conjugating enzyme]-L-cysteine + N(6)-ubiquitinyl-[acceptor protein]-L-lysine.
  ATP + H2O => ADP + phosphate + H(+) [RHEA:13065]
  Location: Nucleus. Chromosome
  Function: Functions as a DNA-dependent ATPase and E3 ubiquitin-protein ligase involved in chromatin regulation and DNA damage tolerance (DDT) (By similarity). Catalyzes 'Lys-63'-linked polyubiquitination of monoubiquitinated PCNA at 'Lys-164' in response to genotoxic stress, promoting error-free postreplication repair via template switching (By similarity). Acts as an epigenetic regulator by promoting recruitment of DNMT1, thereby ensuring DNA methylation inheritance: specifically binds histone H3 trimethylated at 'Lys-9' (H3K9me3) and mediates histone H3 'Lys-23' polyubiquitination (H3K23ub), a docking site for DNMT1, leading to DNMT1 recruitment and replication-coupled DNA methylation maintenance (By similarity). Catalyzes formation of H3K23ub in two steps: first mediates monoubiquitination together with UBE2E1 and UBE2D2, and then extends ubiquitin chains via 'Lys-63'-linked ubiquitination together with UBE2N and UBE2V2 (By similarity). Also acts as a chromatin redodeling factor, thereby regulating transcription (PubMed:9126292, PubMed:9427542). Exhibits ATP-dependent double-stranded DNA (dsDNA) translocase activity but lacks classical helicase activity; mediates replication fork reversal by concertedly unwinding and annealing nascent and parental strands, thereby suppressing DNA synthesis and maintaining genomic stability (By similarity). Resolves G-quadruplex (G4) DNA structures in cooperation with MSH2, limiting replication stress and G4 accumulation across the cell cycle (By similarity). Contributes to nucleotide excision repair by evicting lesion-containing oligonucleotides using its HIRAN and ATPase domains (By similarity). Can displace single-stranded DNA from triplex structures through ATP-dependent dsDNA translocation (By similarity). Also has protein clearing activity at the stalled replication fork, facilitating restart of DNA replication (By similarity).
Member: E3 ubiquitin-protein ligase HUWE1, gene Huwe1, UniProt Q7TMY8, EC 2.3.2.26
  S-ubiquitinyl-[E2 ubiquitin-conjugating enzyme]-L-cysteine + [acceptor protein]-L-lysine = [E2 ubiquitin-conjugating enzyme]-L-cysteine + N(6)-ubiquitinyl-[acceptor protein]-L-lysine. PMID:18488021
  Location: Cytoplasm. Nucleus. Mitochondrion
Member: Probable E3 ubiquitin-protein ligase IRF2BPL, gene Irf2bpl, UniProt Q8K3X4, EC 2.3.2.27
  S-ubiquitinyl-[E2 ubiquitin-conjugating enzyme]-L-cysteine + [acceptor protein]-L-lysine = [E2 ubiquitin-conjugating enzyme]-L-cysteine + N(6)-ubiquitinyl-[acceptor protein]-L-lysine.
  Location: Nucleus
  Evidence for the pathway: by similarity
Member: E3 ubiquitin-protein ligase Itchy, gene Itch, UniProt Q8C863, EC 2.3.2.26
  S-ubiquitinyl-[E2 ubiquitin-conjugating enzyme]-L-cysteine + [acceptor protein]-L-lysine = [E2 ubiquitin-conjugating enzyme]-L-cysteine + N(6)-ubiquitinyl-[acceptor protein]-L-lysine. PMID:15358865, PMID:16446428, PMID:17592138, PMID:18628966, PMID:20392206, PMID:25632008
  Regulation: Activated by NDFIP1- and NDFIP2-binding (PubMed:25632008). Activated by PI4K2A-binding (By similarity). Inhibited by DTX3L-binding (By similarity). Inhibited by N4BP1 binding (PubMed:17592138).
  Location: Cell membrane; Peripheral membrane protein; Cytoplasmic side. Cytoplasm. Nucleus. Early endosome membrane; Peripheral membrane protein; Cytoplasmic side. Endosome membrane; Peripheral membrane protein; Cytoplasmic side
  Evidence for the pathway: experimental (PMID:15358865, PMID:16446428, PMID:17592138, PMID:18628966, PMID:20392206, PMID:25632008)
Member: E3 ubiquitin-protein ligase Jade-2, gene Jade2, UniProt Q6ZQF7, EC 2.3.2.27
  S-ubiquitinyl-[E2 ubiquitin-conjugating enzyme]-L-cysteine + [acceptor protein]-L-lysine = [E2 ubiquitin-conjugating enzyme]-L-cysteine + N(6)-ubiquitinyl-[acceptor protein]-L-lysine. PMID:25018020
  Function: Scaffold subunit of some HBO1 complexes, which have a histone H4 acetyltransferase activity (By similarity). Acts as a E3 ubiquitin-protein ligase mediating the ubiquitination and subsequent proteasomal degradation of target protein histone demethylase KDM1A (PubMed:25018020). Also acts as a ubiquitin ligase E3 toward itself (PubMed:25018020). Positive regulator of neurogenesis (PubMed:25018020).
  Evidence for the pathway: curator inference (PMID:25018020)
Member: Kelch repeat and BTB domain-containing protein 13, gene Kbtbd13, UniProt Q8C828
  Location: Cytoplasm
  Function: Substrate-specific adapter of a BCR (BTB-CUL3-RBX1) E3 ubiquitin ligase complex.
Member: Kelch repeat and BTB domain-containing protein 2, gene Kbtbd2, UniProt G3X9X1
  Function: Substrate-specific adapter of a BCR (BTB-CUL3-RBX1) E3 ubiquitin ligase complex that acts as a regulator of the insulin signaling pathway, modulating insulin sensitivity by limiting PIK3R1/p85alpha abundance in adipocytes. Targets PIK3R1, the regulatory subunit of phosphatidylinositol 3-kinase (PI3K), for 'Lys-48'-linked polyubiquitination and proteasome-mediated degradation.
  Evidence for the pathway: experimental (PMID:27708159)
Member: E3 ubiquitin-protein ligase KCMF1, gene Kcmf1, UniProt Q80UY2, EC 2.3.2.27
  S-ubiquitinyl-[E2 ubiquitin-conjugating enzyme]-L-cysteine + [acceptor protein]-L-lysine = [E2 ubiquitin-conjugating enzyme]-L-cysteine + N(6)-ubiquitinyl-[acceptor protein]-L-lysine.
  Location: Cytoplasm. Late endosome. Lysosome
  Evidence for the pathway: by similarity
Member: BTB/POZ domain-containing adapter for CUL3-mediated RhoA degradation protein 3, gene Kctd10, UniProt Q922M3
  Location: Nucleus
  Function: Substrate-specific adapter of a BCR (BTB-CUL3-RBX1) E3 ubiquitin ligase complex that mediates the ubiquitination of multiple substrates, leading to either their proteasomal or lysosomal degradation, or modulating their activity through non-degradative ubiquitination. Controls endothelial barrier function by mediating 'Lys-63'-linked polyubiquitination of RHOB, promoting its lysosomal degradation. Mediates polyubiquitination of CEP97, targeting it for proteasomal degradation. CEP97 degradation upon serum starvation is essential for primary cilium formation by enabling removal of the CEP97-CP110 complex from mother centrioles. Acts as a positive regulator of ferroptosis by destabilizing SLC7A11. Decreased SLC7A11 levels reduce cystine uptake and glutathione (GSH) biosynthesis, thereby promoting iron-dependent lipid peroxidation and ferroptotic cell death. In the innate immune response, mediates 'Lys-27'-linked polyubiquitination of TICAM1/TRIF at Lys-523 upon stimulation with LPS. This ubiquitination is essential for recruitment of TICAM1 to TLR3/4, thereby promoting TLR3/4-mediated immune signaling (By similarity). Negatively regulates KCTD13 stability through the ubiquitin/proteasome degradation pathway within the developing brain to control neuronal progenitor cell proliferation and differentiation (PubMed:38489388). Acts as a sensor for co-directional transcription-replication conflicts, where it helps coordinate the interaction between the replication machinery and RNA polymerase to allow DNA replication to continue through actively transcribed regions. Promotes recruitment of ubiquitin ligase complexes that remove stalled transcription factors, thereby maintaining genome stability by resolving these conflicts. Ubiquitinates TCEA2 to remodel the RNAP complex (By similarity).
  Evidence for the pathway: by similarity
Member: BTB/POZ domain-containing protein KCTD11, gene Kctd11, UniProt Q8K485
  Function: Plays a role as a marker and a regulator of neuronal differentiation; Up-regulated by a variety of neurogenic signals, such as retinoic acid, epidermal growth factor/EGF and NGFB/nerve growth factor. Induces apoptosis, growth arrest and the expression of cyclin-dependent kinase inhibitor CDKN1B. Plays a role as a tumor repressor and inhibits cell growth and tumorigenicity of medulloblastoma (MDB). Acts as a probable substrate-specific adapter for a BCR (BTB-CUL3-RBX1) E3 ubiquitin-protein ligase complex towards HDAC1. Functions as antagonist of the Hedgehog pathway on cell proliferation and differentiation by affecting the nuclear transfer of transcription factor GLI1, thus maintaining cerebellar granule cells in undifferentiated state, this effect probably occurs via HDAC1 down-regulation, keeping GLI1 acetylated and inactive. When knock-down, Hedgehog antagonism is impaired and proliferation of granule cells is sustained. Activates the caspase cascade.
Member: BTB/POZ domain-containing adapter for CUL3-mediated RhoA degradation protein 1, gene Kctd13, UniProt Q8BGV7
  Location: Nucleus. Cytoplasm
  Function: Substrate-specific adapter of a BCR (BTB-CUL3-RBX1) E3 ubiquitin-protein ligase complex required for synaptic transmission (PubMed:29088697). The BCR(KCTD13) E3 ubiquitin ligase complex mediates the ubiquitination of RHOA, leading to its degradation by the proteasome, thereby regulating the actin cytoskeleton and promoting synaptic transmission (PubMed:29088697). Mediates also the ubiquitination and degradation of GluN1/GRIN1 to regulate excitatory synaptic transmission and seizure susceptibility (PubMed:37142655).
  Evidence for the pathway: by similarity
Member: BTB/POZ domain-containing protein KCTD21, gene Kctd21, UniProt Q3URF8
  Function: Probable substrate-specific adapter of a BCR (BTB-CUL3-RBX1) E3 ubiquitin-protein ligase complex mediating the ubiquitination and subsequent proteasomal degradation of target proteins. Promotes the ubiquitination of HDAC1. Can function as antagonist of the Hedgehog pathway by affecting the nuclear transfer of transcription factor GLI1; the function probably occurs via HDAC1 down-regulation, keeping GLI1 acetylated and inactive. Inhibits cell growth and tumorigenicity of medulloblastoma (MDB).
Member: BTB/POZ domain-containing protein KCTD6, gene Kctd6, UniProt Q8BNL5
  Location: Cytoplasm, myofibril, sarcomere, M line
  Function: Probable substrate-specific adapter of a BCR (BTB-CUL3-RBX1) E3 ubiquitin-protein ligase complex mediating the ubiquitination and subsequent proteasomal degradation of target proteins. Promotes the ubiquitination of HDAC1; the function seems to depend on KCTD11:KCTD6 oligomerization. Can function as antagonist of the Hedgehog pathway by affecting the nuclear transfer of transcription factor GLI1; the function probably occurs via HDAC1 down-regulation, keeping GLI1 acetylated and inactive. Inhibits cell growth and tumorigenicity of medulloblastoma (MDB). Involved in regulating protein levels of ANK1 isoform Mu7 probably implicating CUL3-dependent proteasomal degradation.
Member: BTB/POZ domain-containing protein KCTD9, gene Kctd9, UniProt Q80UN1
  Function: Substrate-specific adapter of a BCR (BTB-CUL3-RBX1) E3 ubiquitin-protein ligase complex, which mediates the ubiquitination of target proteins, leading to their degradation by the proteasome.
  Evidence for the pathway: by similarity
Member: Kelch-like ECH-associated protein 1, gene Keap1, UniProt Q9Z2X8
  Regulation: Ubiquitin ligase activity of the BCR(KEAP1) complex is inhibited by oxidative stress and electrophile metabolites such as sulforaphane (PubMed:12193649, PubMed:14764894, PubMed:22014577). Electrophile metabolites react with reactive cysteine residues in KEAP1 and trigger non-enzymatic covalent modifications of these cysteine residues, leading to inactivate the ubiquitin ligase activity of the BCR(KEAP1) complex (PubMed:20498371, PubMed:22014577). Selective autophagy also inactivates the BCR(KEAP1) complex via interaction between KEAP1 and SQSTM1/p62, which sequesters the complex in inclusion bodies and promotes its degradation (PubMed:20173742, PubMed:20421418, PubMed:24011591).
  Location: Cytoplasm. Nucleus
  Function: Substrate-specific adapter of a BCR (BTB-CUL3-RBX1) E3 ubiquitin ligase complex that regulates the response to oxidative stress by targeting NFE2L2/NRF2 for ubiquitination (PubMed:12682069, PubMed:15282312, PubMed:15367669, PubMed:15581590, PubMed:9887101). KEAP1 acts as a key sensor of oxidative and electrophilic stress: in normal conditions, the BCR(KEAP1) complex mediates ubiquitination and degradation of NFE2L2/NRF2, a transcription factor regulating expression of many cytoprotective genes (PubMed:12193649, PubMed:14764894, PubMed:9887101). In response to oxidative stress, different electrophile metabolites trigger non-enzymatic covalent modifications of highly reactive cysteine residues in KEAP1, leading to inactivate the ubiquitin ligase activity of the BCR(KEAP1) complex, promoting NFE2L2/NRF2 nuclear accumulation and expression of phase II detoxifying enzymes (PubMed:12193649, PubMed:20498371, PubMed:22014577, PubMed:29590092). In response to selective autophagy, KEAP1 is sequestered in inclusion bodies following its interaction with SQSTM1/p62, leading to inactivation of the BCR(KEAP1) complex and activation of NFE2L2/NRF2 (PubMed:20173742, PubMed:20421418, PubMed:24011591). The BCR(KEAP1) complex also mediates ubiquitination of SQSTM1/p62, increasing SQSTM1/p62 sequestering activity and degradation (PubMed:28380357). The BCR(KEAP1) complex also targets BPTF and PGAM5 for ubiquitination and degradation by the proteasome (By similarity).
  Evidence for the pathway: experimental (PMID:12682069, PMID:15282312, PMID:15367669, PMID:15581590, PMID:9887101)
Member: Kelch domain-containing protein 1, gene Klhdc1, UniProt Q80YG3
  Location: Cytoplasm, cytosol
  Function: Substrate-recognition component of a Cul5-RING (CRL5) E3 ubiquitin-protein ligase complex of the DesCEND (destruction via C-end degrons) pathway, which recognizes a C-degron located at the extreme C terminus of target proteins, leading to their ubiquitination and degradation. The C-degron recognized by the DesCEND pathway is usually a motif of less than ten residues and can be present in full-length proteins, truncated proteins or proteolytically cleaved forms. The CRL5(KLHDC1) complex mediates ubiquitination and degradation of truncated SELENOS selenoprotein produced by failed UGA/Sec decoding, which ends with a glycine.
  Evidence for the pathway: by similarity
Member: Kelch domain-containing protein 10, gene Klhdc10, UniProt Q6PAR0
  Location: Nucleus. Cytoplasm. [Isoform 2]: Cytoplasm
  Function: Substrate-recognition component of a Cul2-RING (CRL2) E3 ubiquitin-protein ligase complex of the DesCEND (destruction via C-end degrons) pathway, which recognizes a C-degron located at the extreme C-terminus of target proteins, leading to their ubiquitination and degradation (By similarity). The C-degron recognized by the DesCEND pathway is usually a motif of less than ten residues and can be present in full-length proteins, truncated proteins or proteolytically cleaved forms (By similarity). The CRL2(KLHDC10) complex specifically recognizes proteins with a proline-glycine (Pro-Gly) or an alanine tail (CAT tail) at the C-terminus, leading to their ubiquitination and degradation (By similarity). The CRL2(KLHDC10) complex is involved in the ribosome-associated quality control (RQC) pathway, which mediates the extraction of incompletely synthesized nascent chains from stalled ribosomes: CRL2(KLHDC10) acts downstream of NEMF and recognizes CAT tails associated with stalled nascent chains, leading to their ubiquitination and degradation (By similarity). Participates in the oxidative stress-induced cell death through MAP3K5 activation (By similarity). Inhibits PPP5C phosphatase activity on MAP3K5 (PubMed:23102700). Acts as a regulator of necroptosis (PubMed:27631783).
  Evidence for the pathway: by similarity
Member: Kelch domain-containing protein 2, gene Klhdc2, UniProt Q4G5Y1
  Location: Nucleus
  Function: Substrate-recognition component of a Cul2-RING (CRL2) E3 ubiquitin-protein ligase complex of the DesCEND (destruction via C-end degrons) pathway, which recognizes a C-degron located at the extreme C terminus of target proteins, leading to their ubiquitination and degradation (By similarity). The C-degron recognized by the DesCEND pathway is usually a motif of less than ten residues and can be present in full-length proteins, truncated proteins or proteolytically cleaved forms (By similarity). The CRL2(KLHDC2) complex specifically recognizes proteins with a diglycine (Gly-Gly) at the C-terminus, leading to their ubiquitination and degradation (By similarity). The CRL2(KLHDC2) complex mediates ubiquitination and degradation of truncated SELENOK and SELENOS selenoproteins produced by failed UGA/Sec decoding, which end with a diglycine (By similarity). The CRL2(KLHDC2) complex also recognizes proteolytically cleaved proteins ending with Gly-Gly, such as the N-terminal fragment of USP1, leading to their degradation (By similarity). May also act as an indirect repressor of CREB3-mediated transcription by interfering with CREB3-DNA-binding (By similarity).
  Evidence for the pathway: by similarity
Member: Kelch domain-containing protein 3, gene Klhdc3, UniProt Q8VEM9
  Location: Cytoplasm
  Function: Substrate-recognition component of a Cul2-RING (CRL2) E3 ubiquitin-protein ligase complex of the DesCEND (destruction via C-end degrons) pathway, which recognizes a C-degron located at the extreme C terminus of target proteins, leading to their ubiquitination and degradation. The C-degron recognized by the DesCEND pathway is usually a motif of less than ten residues and can be present in full-length proteins, truncated proteins or proteolytically cleaved forms. The CRL2(KLHDC3) complex specifically recognizes proteins with a glycine (Gly) at the C-terminus, leading to their ubiquitination and degradation: recognizes the C-terminal -Arg-(Xaa)n-Arg-Gly, -Arg-(Xaa)n-Lys-Gly, and -Arg-(Xaa)n-Gln-Gly degrons. The CRL2(KLHDC3) complex mediates ubiquitination and degradation of truncated SELENOV and SEPHS2 selenoproteins produced by failed UGA/Sec decoding, which end with a glycine (By similarity). May be involved in meiotic recombination process (PubMed:12606021).
  Evidence for the pathway: by similarity
Member: Kelch-like protein 10, gene Klhl10, UniProt Q9D5V2
  Location: Cytoplasm
  Function: May be a substrate-specific adapter of a CUL3-based E3 ubiquitin-protein ligase complex which mediates the ubiquitination and subsequent proteasomal degradation of target proteins during spermatogenesis. Required for male fertility.
Member: Kelch-like protein 12, gene Klhl12, UniProt Q8BZM0
  Location: Cytoplasmic vesicle, COPII-coated vesicle
  Function: Substrate-specific adapter of a BCR (BTB-CUL3-RBX1) E3 ubiquitin ligase complex that acts as a negative regulator of Wnt signaling pathway and ER-Golgi transport. The BCR(KLHL12) complex is involved in ER-Golgi transport by regulating the size of COPII coats, thereby playing a key role in collagen export, which is required for embryonic stem (ES) cells division: BCR(KLHL12) acts by mediating monoubiquitination of SEC31 (SEC31A or SEC31B). The BCR(KLHL12) complex is also involved in neural crest specification: in response to cytosolic calcium increase, interacts with the heterodimer formed with PEF1 and PDCD6/ALG-2, leading to bridge together the BCR(KLHL12) complex and SEC31 (SEC31A or SEC31B), promoting monoubiquitination of SEC31 and subsequent collagen export. As part of the BCR(KLHL12) complex, also acts as a negative regulator of the Wnt signaling pathway by mediating ubiquitination and subsequent proteolysis of DVL3. The BCR(KLHL12) complex also mediates polyubiquitination of DRD4 and PEF1, without leading to degradation of these proteins.
Member: Kelch-like protein 13, gene Klhl13, UniProt Q80TF4
  Function: Substrate-specific adapter of a BCR (BTB-CUL3-RBX1) E3 ubiquitin-protein ligase complex required for mitotic progression and cytokinesis. The BCR(KLHL9-KLHL13) E3 ubiquitin ligase complex mediates the ubiquitination of AURKB and controls the dynamic behavior of AURKB on mitotic chromosomes and thereby coordinates faithful mitotic progression and completion of cytokinesis (By similarity).
Member: Kelch-like protein 15, gene Klhl15, UniProt A2AAX3
  Location: Nucleus
  Function: Substrate-specific adapter for CUL3 E3 ubiquitin-protein ligase complex. Acts as an adapter for CUL3 to target the serine/threonine-protein phosphatase 2A (PP2A) subunit PPP2R5B for ubiquitination and subsequent proteasomal degradation, thus promoting exchange with other regulatory subunits and regulating PP2A holoenzyme composition. Acts as an adapter for CUL3 to target the DNA-end resection factor RBBP8/CtIP for ubiquitination and subsequent proteasomal degradation. Through the regulation of RBBP8/CtIP protein turnover, plays a key role in DNA damage response, favoring DNA double-strand repair through error-prone non-homologous end joining (NHEJ) over error-free, RBBP8-mediated homologous recombination (HR).
Member: Kelch-like protein 17, gene Klhl17, UniProt Q6TDP3
  Location: Postsynaptic density. Synapse
  Function: Substrate-recognition component of some cullin-RING-based BCR (BTB-CUL3-RBX1) E3 ubiquitin-protein ligase complexes. The BCR(KLHL17) complex mediates the ubiquitination and subsequent degradation of GLUR6. May play a role in the actin-based neuronal function (By similarity).
Member: Kelch-like protein 18, gene Klhl18, UniProt E9Q4F2
  Function: Substrate-specific adapter of a BCR (BTB-CUL3-RBX1) E3 ubiquitin-protein ligase complex required for mitotic progression and cytokinesis (By similarity). The BCR(KLHL18) E3 ubiquitin ligase complex mediates the ubiquitination of AURKA leading to its activation at the centrosome which is required for initiating mitotic entry (By similarity). Regulates light- and dark-dependent alpha-transducin localization changes in rod photoreceptors through UNC119 ubiquitination and degradation (PubMed:31696965). Preferentially ubiquitinates the unphosphorylated form of UNC119 over the phosphorylated form (PubMed:31696965). In the presence of UNC119, under dark-adapted conditions alpha-transducin mislocalizes from the outer segment to the inner part of rod photoreceptors which leads to decreased photoreceptor damage caused by light (PubMed:31696965).
  Evidence for the pathway: by similarity
Member: Kelch-like protein 2, gene Klhl2, UniProt Q8JZP3
  Location: Cytoplasm, cytoskeleton. Cell projection, ruffle. Cell projection. Cell projection, lamellipodium. Cytoplasm, cytosol
  Function: Substrate-specific adapter of a BCR (BTB-CUL3-RBX1) E3 ubiquitin ligase complex that mediates the ubiquitination of target proteins, such as NPTXR, WNK1, WNK3 and WNK4, leading most often to their proteasomal degradation (PubMed:21549840). The BCR(KLHL2) complex catalyzes ubiquitination and degradation of NPTXR (PubMed:21549840). Responsible for degradative ubiquitination of the WNK kinases WNK1, WNK3 and WNK4 (By similarity). Plays a role in the reorganization of the actin cytoskeleton (By similarity). Promotes growth of cell projections in oligodendrocyte precursors (By similarity).
  Evidence for the pathway: experimental (PMID:21549840)
Member: Kelch-like protein 20, gene Klhl20, UniProt Q8VCK5
  Location: Cytoplasm, perinuclear region. Golgi apparatus, trans-Golgi network. Cell projection, axon. Cell projection, dendrite
  Function: Substrate-specific adapter of a BCR (BTB-CUL3-RBX1) E3 ubiquitin-protein ligase complex involved in interferon response and anterograde Golgi to endosome transport. The BCR(KLHL20) E3 ubiquitin ligase complex mediates the ubiquitination of DAPK1, leading to its degradation by the proteasome, thereby acting as a negative regulator of apoptosis. The BCR(KLHL20) E3 ubiquitin ligase complex also specifically mediates 'Lys-33'-linked ubiquitination. Involved in anterograde Golgi to endosome transport by mediating 'Lys-33'-linked ubiquitination of CORO7, promoting interaction between CORO7 and EPS15, thereby facilitating actin polymerization and post-Golgi trafficking. Also acts as a regulator of endothelial migration during angiogenesis by controlling the activation of Rho GTPases. The BCR(KLHL20) E3 ubiquitin ligase complex acts as a regulator of neurite outgrowth by mediating ubiquitination and degradation of PDZ-RhoGEF/ARHGEF11 (By similarity).
Member: Kelch-like protein 21, gene Klhl21, UniProt Q3U410
  Location: Cytoplasm, cytoskeleton, spindle
  Function: Substrate-specific adapter of a BCR (BTB-CUL3-RBX1) E3 ubiquitin-protein ligase complex required for efficient chromosome alignment and cytokinesis. The BCR(KLHL21) E3 ubiquitin ligase complex regulates localization of the chromosomal passenger complex (CPC) from chromosomes to the spindle midzone in anaphase and mediates the ubiquitination of AURKB. Ubiquitination of AURKB by BCR(KLHL21) E3 ubiquitin ligase complex may not lead to its degradation by the proteasome (By similarity).
Member: Kelch-like protein 22, gene Klhl22, UniProt Q99JN2
  Location: Cytoplasm, cytosol. Cytoplasm, cytoskeleton, microtubule organizing center, centrosome. Cytoplasm, cytoskeleton, spindle. Nucleus. Lysosome
  Function: Substrate-specific adapter of a BCR (BTB-CUL3-RBX1) E3 ubiquitin ligase complex required for chromosome alignment and localization of PLK1 at kinetochores. The BCR(KLHL22) ubiquitin ligase complex mediates monoubiquitination of PLK1, leading to PLK1 dissociation from phosphoreceptor proteins and subsequent removal from kinetochores, allowing silencing of the spindle assembly checkpoint (SAC) and chromosome segregation. Monoubiquitination of PLK1 does not lead to PLK1 degradation (By similarity). The BCR(KLHL22) ubiquitin ligase complex is also responsible for the amino acid-stimulated 'Lys-48' polyubiquitination and proteasomal degradation of DEPDC5. Through the degradation of DEPDC5, releases the GATOR1 complex-mediated inhibition of the TORC1 pathway. It is therefore an amino acid-dependent activator within the amino acid-sensing branch of the TORC1 pathway, indirectly regulating different cellular processes including cell growth and autophagy (PubMed:29769719).
  Evidence for the pathway: by similarity
Member: Kelch-like protein 25, gene Klhl25, UniProt Q8R2P1
  Function: Substrate-specific adapter of a BCR (BTB-CUL3-RBX1) E3 ubiquitin ligase complex involved in various processes, such as translation homeostasis and lipid synthesis (PubMed:22578813, PubMed:34491895). The BCR(KLHL25) ubiquitin ligase complex acts by mediating ubiquitination of hypophosphorylated EIF4EBP1 (4E-BP1): ubiquitination and subsequent degradation of hypophosphorylated EIF4EBP1 (4E-BP1) probably serves as a homeostatic mechanism to maintain translation and prevent eIF4E inhibition when eIF4E levels are low (PubMed:22578813). The BCR(KLHL25) complex does not target EIF4EBP1 (4E-BP1) when it is hyperphosphorylated or associated with eIF4E (PubMed:22578813). The BCR(KLHL25) complex also acts as a regulator of lipid synthesis by mediating ubiquitination and degradation of ACLY, thereby inhibiting lipid synthesis (PubMed:34491895). BCR(KLHL25)-mediated degradation of ACLY promotes fatty acid oxidation and is required for differentiation of inducible regulatory T (iTreg) cells (PubMed:34491895).
  Evidence for the pathway: experimental (PMID:34491895)
Member: Kelch-like protein 3, gene Klhl3, UniProt E0CZ16
  Location: Cytoplasm, cytosol. Cytoplasm, cytoskeleton
  Function: Substrate-specific adapter of a BCR (BTB-CUL3-RBX1) E3 ubiquitin ligase complex that acts as a regulator of ion transport in the distal nephron (PubMed:24821705, PubMed:25831548, PubMed:28052936, PubMed:35621709). The BCR(KLHL3) complex acts by mediating ubiquitination and degradation of WNK1 and WNK4, two activators of Na-Cl cotransporter SLC12A3/NCC in distal convoluted tubule cells of kidney, thereby regulating NaCl reabsorption (PubMed:24821705, PubMed:28052936, PubMed:35621709). The BCR(KLHL3) complex also mediates ubiquitination of CLDN8, a tight-junction protein required for paracellular chloride transport in the kidney, leading to its degradation (PubMed:25831548).
  Evidence for the pathway: by similarity
Member: Kelch-like protein 36, gene Klhl36, UniProt Q8R124
  Function: Probable substrate-specific adapter of an E3 ubiquitin-protein ligase complex which mediates the ubiquitination and subsequent proteasomal degradation of target proteins.
Member: Kelch-like protein 42, gene Klhl42, UniProt Q8BFQ9
  Location: Cytoplasm. Cytoplasm, cytoskeleton, spindle
  Function: Substrate-specific adapter of a BCR (BTB-CUL3-RBX1) E3 ubiquitin-protein ligase complex required for mitotic progression and cytokinesis. The BCR(KLHL42) E3 ubiquitin ligase complex mediates the ubiquitination and subsequent degradation of KATNA1. Involved in microtubule dynamics throughout mitosis (By similarity).
Member: Kelch-like protein 7, gene Klhl7, UniProt Q8BUL5
  Location: Nucleus. Cytoplasm
  Function: Substrate-specific adapter of a BCR (BTB-CUL3-RBX1) E3 ubiquitin ligase complex. The BCR(KLHL7) complex acts by mediating ubiquitination and subsequent degradation of substrate proteins. Probably mediates 'Lys-48'-linked ubiquitination (By similarity).
Member: Kelch-like protein 8, gene Klhl8, UniProt P59280
  Function: Substrate-specific adapter of a BCR (BTB-CUL3-RBX1) E3 ubiquitin ligase complex required for The BCR(KLHL8) ubiquitin ligase complex mediates ubiquitination and degradation of RAPSN.
Member: Kelch-like protein 9, gene Klhl9, UniProt Q6ZPT1
  Function: Substrate-specific adapter of a BCR (BTB-CUL3-RBX1) E3 ubiquitin-protein ligase complex required for mitotic progression and cytokinesis. The BCR(KLHL9-KLHL13) E3 ubiquitin ligase complex mediates the ubiquitination of AURKB and controls the dynamic behavior of AURKB on mitotic chromosomes and thereby coordinates faithful mitotic progression and completion of cytokinesis (By similarity).
Member: E3 ubiquitin-protein ligase LNX, gene Lnx1, UniProt O70263, EC 2.3.2.27
  S-ubiquitinyl-[E2 ubiquitin-conjugating enzyme]-L-cysteine + [acceptor protein]-L-lysine = [E2 ubiquitin-conjugating enzyme]-L-cysteine + N(6)-ubiquitinyl-[acceptor protein]-L-lysine.
  Location: Cytoplasm
  Function: E3 ubiquitin-protein ligase that mediates ubiquitination and subsequent proteasomal degradation of NUMB. E3 ubiquitin ligases accept ubiquitin from an E2 ubiquitin-conjugating enzyme in the form of a thioester and then directly transfers the ubiquitin to targeted substrates. Mediates ubiquitination of isoform p66 and isoform p72 of NUMB, but not that of isoform p71 or isoform p65.
  Function: Isoform 2 provides an endocytic scaffold for IGSF5/JAM4.
Member: Leucine-rich repeat protein 1, gene Lrr1, UniProt D3YY91
  Location: Nucleus
  Function: Substrate recognition subunit of an ECS (Elongin BC-CUL2/5-SOCS-box protein) E3 ubiquitin-protein ligase complex which mediates the ubiquitination and subsequent proteasomal degradation of target proteins (PubMed:33590678). ECS(LRR1) ubiquitinates MCM7 and promotes CMG replisome disassembly by VCP and chromatin extraction during S-phase (PubMed:33590678). May negatively regulate the 4-1BB-mediated signaling cascades which result in the activation of NK-kappaB and JNK1 (By similarity).
  Evidence for the pathway: experimental (PMID:33590678)
Member: Leucine-rich repeat-containing protein 41, gene Lrrc41, UniProt Q8K1C9
  Function: Probable substrate recognition component of an ECS (Elongin BC-CUL2/5-SOCS-box protein) E3 ubiquitin ligase complex which mediates the ubiquitination and subsequent proteasomal degradation of target proteins.
Member: Leucine-rich repeat-containing protein 58, gene Lrrc58, UniProt Q3UGP9
  Function: Substrate-recognition component of a cullin-5-RING E3 ubiquitin-protein ligase complex (ECS complex, also named CRL5 complex), which mediates the ubiquitination and subsequent proteasomal degradation of target proteins, such as CDO1 (PubMed:40963025). The ECS(LRRC58) complex acts as a regulator of cysteine catabolism by mediating ubiquitination and degradation of CDO1, the rate-limiting enzyme of the cysteine catabolic process to taurine (PubMed:40963025). L-cysteine abundance regulates ECS(LRRC58)-mediated ubiquitination of CDO1: the complex promotes ubiquitination and degradation of CDO1 in presence of high level of cysteine, but not when cysteine abundance is low (By similarity).
  Evidence for the pathway: experimental (PMID:40963025)
Member: E3 ubiquitin-protein ligase LRSAM1, gene Lrsam1, UniProt Q80ZI6, EC 2.3.2.27
  S-ubiquitinyl-[E2 ubiquitin-conjugating enzyme]-L-cysteine + [acceptor protein]-L-lysine = [E2 ubiquitin-conjugating enzyme]-L-cysteine + N(6)-ubiquitinyl-[acceptor protein]-L-lysine.
  Location: Cytoplasm
  Function: E3 ubiquitin-protein ligase that mediates monoubiquitination of TSG101 at multiple sites, leading to inactivate the ability of TSG101 to sort endocytic (EGF receptors) and exocytic (viral proteins) cargos (By similarity). Bacterial recognition protein that defends the cytoplasm from invasive pathogens (By similarity). Localizes to several intracellular bacterial pathogens and generates the bacteria-associated ubiquitin signal leading to autophagy-mediated intracellular bacteria degradation (xenophagy) (By similarity).
  Evidence for the pathway: by similarity
Member: E3 ubiquitin-protein ligase listerin, gene Ltn1, UniProt Q6A009, EC 2.3.2.27
  S-ubiquitinyl-[E2 ubiquitin-conjugating enzyme]-L-cysteine + [acceptor protein]-L-lysine = [E2 ubiquitin-conjugating enzyme]-L-cysteine + N(6)-ubiquitinyl-[acceptor protein]-L-lysine. PMID:19196968
  Location: Cytoplasm, cytosol
  Function: E3 ubiquitin-protein ligase (PubMed:19196968). component of the ribosome quality control complex (RQC), a ribosome-associated complex that mediates ubiquitination and extraction of incompletely synthesized nascent chains for proteasomal degradation (By similarity). Within the RQC complex, LTN1 is recruited to stalled 60S ribosomal subunits by NEMF and mediates ubiquitination of stalled nascent chains (By similarity). Ubiquitination leads to VCP/p97 recruitment for extraction and degradation of the incomplete translation product (By similarity).
  Evidence for the pathway: experimental (PMID:19196968)
Member: Leucine-zipper-like transcriptional regulator 1, gene Lztr1, UniProt Q9CQ33
  Location: Endomembrane system. Recycling endosome. Golgi apparatus
  Function: Substrate-specific adapter of a BCR (BTB-CUL3-RBX1) E3 ubiquitin-protein ligase complex that mediates ubiquitination of Ras GTPases (M-Ras/MRAS, K-Ras/KRAS, N-Ras/NRAS and H-Ras/HRAS) and Ras-like protein RIT1 (PubMed:30442762). Acts as a negative regulator of RAS-MAPK signaling by controlling Ras levels and decreasing Ras association with membranes (PubMed:30442762).
  Evidence for the pathway: by similarity
Member: E3 ubiquitin-protein ligase MARCHF1, gene Marchf1, UniProt Q6NZQ8, EC 2.3.2.27
  S-ubiquitinyl-[E2 ubiquitin-conjugating enzyme]-L-cysteine + [acceptor protein]-L-lysine = [E2 ubiquitin-conjugating enzyme]-L-cysteine + N(6)-ubiquitinyl-[acceptor protein]-L-lysine.
  Location: Cytoplasmic vesicle membrane; Multi-pass membrane protein. Late endosome membrane; Multi-pass membrane protein. Early endosome membrane; Multi-pass membrane protein. Golgi apparatus, trans-Golgi network membrane; Multi-pass membrane protein. Lysosome membrane; Multi-pass membrane protein
